Curated chemical-gene interactions, Comparative Toxicogenomics Database
Organism: Struthio camelus

The compound binds to protein:
- TF (PMID 16631400)

Compound: Iron (MeSH D007501)
